Causal activity model. Organism: Danio rerio.

1. activity of dstyk [mutant phenotype: PMID 31980602]
   is causally upstream of or within notochord cell vacuolation [mutant phenotype: PMID 31980602]
2. activity of dstyk [mutant phenotype: PMID 31980602]
   is causally upstream of or within notochord morphogenesis [mutant phenotype: PMID 31980602]
Other statements:
- dstyk
- molecular_function
- notochord cell vacuolation
- notochord morphogenesis

Gene products: dstyk

Model: Notochord morphogenesis enabled by dstyk Drer